# Centrin-1 (gene CETN1, UniProt Q12798, HMDBP07582, locus 18p11.32); also called Caltractin isoform 2

Organism: Homo sapiens
Location: Cytoplasm; cytoskeleton; centrosome
General function: Involved in calcium ion binding
Specific function: Plays a fundamental role in microtubule-organizing center structure and function
Domains: efhand (PF00036)

## Associated metabolites
Calcium

## Gene Ontology
Function: nucleoside-triphosphatase activity; pyrophosphatase activity; cation binding; atpase activity; atpase activity, coupled; atp-dependent helicase activity; hydrolase activity, acting on acid anhydrides; ion binding; metal ion binding; binding; catalytic activity; hydrolase activity; nucleoside binding; purine nucleoside binding; adenyl nucleotide binding; adenyl ribonucleotide binding; atp binding; nucleic acid binding; calcium ion binding; hydrolase activity, acting on acid anhydrides, in phosphorus-containing anhydrides

## References
PMID 14702039, PMID 15489334, PMID 8175926